# selina-4(15),7(11)-diene synthase
KEGG ortholog K23044
Symbol: sds
EC: 4.2.3.181

[Functional classification]
- KEGG Orthology (KO) > Not Included in Pathway or Brite > Unclassified: metabolism > Enzymes with EC numbers
- Enzymes > 4. Lyases > 4.2  Carbon-oxygen lyases > 4.2.3  Acting on phosphates > 4.2.3.181  selina-4(15),7(11)-diene synthase

[References]
- Rabe P and Dickschat JS. Rapid chemical characterization of bacterial terpene synthases. Angew Chem Int Ed Engl 52:1810-2 (2013) doi:10.1002/anie.201209103
